Effect of sclerostin on the Wnt/Beta-catenin pathway
The Role of Sclerostin in Rheumatic Diseases: A Review. Łukasz Jaśkiewicz, et al. J Clin Med. 2023 Oct;12(19):6248. PMC10573925, F1

The effect of sclerostin on the Wnt/β-catenin pathway. When the Wnt signalling pathway is not inhibited by sclerostin, it leads to increased bone formation. Sclerostin inhibits the canonical Wnt-signalling pathway through its binding to the Wnt LRP 5/6 co-receptors and leads to decreased bone formation. APC: adenomatous polyposis coli; CK1α: casein kinase 1 α; Dvl: Dishevelled protein; FZD: Frizzled receptor; GSK3: glycogen synthase kinase 3; LRP 5/6: low-density lipoprotein receptor-related protein 5/6; P: phosphorus; Ub: ubiquitin; TCF: transcription factor. Created using BioRender.com (accessed on 16 August 2023).

Text mining of the figure suggests these Homo sapiens genes: LRP5, LRP6, CTNNB1, APC
